MNXR181804: aldehyde dehydrogenase [NAD(P)+]

Reaction: (15Z)-tetracosenoate (MNXM1108399) + 2 H(+) (MNXM1) + NADPH (MNXM738702) = 15-tetracosenal (MNXM22837) + NADP(+) (MNXM5) + H2O (WATER)
Mass and charge balanced.
EC numbers: 1.2.1.5 (aldehyde dehydrogenase [NAD(P)(+)])

The same reaction in each source database:
- ModelSEED rxn36487 (aldehyde dehydrogenase [NAD(P)+]; ALDEHYDE-DEHYDROGENASE-NADORNOP+-RXN.c.metaexp.CPD-14267_CPD-14268_NADP_NADPH; ALDH; aldehyde:NAD(P)+ oxidoreductase): H2O + NADP + (15Z)-tetracos-15-enal = NADPH + 2 H+ + Nervonic acid
